Organism: Pseudomonas aeruginosa PAO1
Location: Cytoplasmic Membrane
General function: nucleobase transport
Specific function: nucleobase transmembrane transporter activity

Gene Ontology
Component: membrane
Function: nucleobase transmembrane transporter activity
Process: nucleobase transport

Protein: probable transporter (PA1419)